Text mining of the figure suggests these Homo sapiens genes: GOT1, ME1, RPE, RPIA, KRAS, GFPT1, MYC, LDHA, HK1

Caption: Metabolism reprogramming in PDAC. KRAS-driven PDAC is characterized by enhanced glycolysis, including increased glucose uptake and lactate production. Oncogenic KRAS also promotes the efflux of lactate to mitigate the toxic effect of intracellular lactate accumulation due to elevated glycolysis. The flux of glycolysis intermediates was directed by oncogenic KRAS into biosynthetic pathways, including the nonoxidative pentose phosphate pathway (PPP) for nucleotide biosynthesis and the hexosamine biosynthesis pathway (HBP) to support glycosylation. The reprogramming of glucose metabolism in PDAC cells by oncogenic KRAS is mediated by up-regulation of multiple enzymes in a MYC-dependent manner. Oncogenic KRAS also induces a noncanonical glutamine metabolism pathway to maintain redox homeostasis in PDAC cells through the induction of aspartate transaminase 1 (GOT1) expression. The redox balance is also maintained by KRAS-mediated activation of NRF2, which is a master transcription factor for antioxidant genes. Another feature of PDAC metabolism is the activation of nutrient salvage pathways to fuel tumor growth. Oncogenic KRAS induces macropinocytosis and uptake of protein from extracellular space, which leads to lysosomal degradation and the release of nutrients to support the tricarboxylic acid (TCA) cycle. In addition, KRAS-driven PDAC cells are also characterized by increased autophagy, which leads to the degradation of organelles and proteins and the production of amino acids and other components that support metabolism. The activation of autophagy is achieved through the MiT/TFE-mediated expression of autophagy and lysosome genes. Enzymes whose expression is induced in oncogenic KRAS are indicated in red. (GFPT1) Glucosamine-fructose-6-phosphate aminotransferase 1; (ME1) malic enzyme 1; (ROS) reactive oxygen species; (RPE) ribulose-5-phosphate-3-epimerase; (RPIA) ribulose-5-phosphate isomerase.
Paper: Genetics and biology of pancreatic ductal adenocarcinoma. Haoqiang Ying, et al. Genes Dev. 2016 Feb 15;30(4):355-385. PMC4762423, Figure 1
Pathway figure: Metabolism reprogramming in PDAC
